Development of pulmonary dendritic cells and macrophage subsets
Homo sapiens pathway, WikiPathways WP3892
Classified as: hematopoietic stem cell; plasmacytoid dendritic cell; dendritic cell; regulatory pathway; plasmacytoid dendritic cell, human; common myeloid progenitor; common dendritic progenitor; bone marrow hematopoietic cell; macrophage dendritic cell progenitor

Development of pulmonary DC and macrophage subsets. This model of pulmonary DC and macrophage subset differentiation in mice summarizes recent findings suggesting early lineage commitment of cDCs in the BM and differentiation of monocytes into different population with DC, macrophage, or suppressive functions. All DC subsets present in the lung originate from hematopoietic progenitors (HSC) that differentiate into a common myeloid progenitor (CMP). Such CMPs further differentiate to a common DC progenitors (CDPs) or macrophage DC progenitors (MDPs). MDPs give rise to a common monocyte precursor (cMoP). In a CSF-1-dependent mechanism, Ly6Chi monocytes develop, which can further differentiate into Ly6Clo monocytes. Such Ly6Clo monocytes may also derive directly from cMoPs. Both monocyte populations can enter the lung and become monocyte-derived DCs, macrophages, or suppressor cells (25, 62). CDPs also serve as precursors for pDCs and pre-cDCs. Recent studies suggest that the two cDC populations deriving from the pre-cDC progenitor, i.e., CD103+ cDCs and CD11b+ cDCs, arise already in the bone marrow as pre-cDC1/cDC2 subtypes. One study suggested that pulmonary monocytes may differentiate into pulmonary CD103+ and CD11b+ DC; however, it is unclear whether such cells are phenotypically and functionally identical to CD103+ and CD11b+ cDCs. Activation of defined transcription factors (in blue) at distinct time points is critical for lineage commitment of the different DC precursors. During the early developmental stages, important transcription factors include STAT3, IRF8, and PU.1. At later stages, E2-2 is decisive for pDC commitment of CDPs. BATF3 and IRF8 are associated with the CD103+ cDC and IRF4 with the CD11b+ differentiation. In addition to the transcription factors, several growth factors (in green) play key functions in the development of pre-cDCs and the different DC subsets, in particular Flt3L, CSF-1 (M-CSF), and CSF-2 (GM-CSF). The lung contains two major macrophage populations, i.e., alveolar and interstitial macrophages (AMs and IMs, respectively). It is now well appreciated that AMs derive from yolk sac and fetal liver progenitors that colonize the embryonic lung and are maintained by self-renewal at steady state. The origin of IMs remains elusive. Some data suggest that they represent monocyte-derived macrophages.

Proteins on this pathway have targeted assays available via the CPTAC Assay Portal

Steps of the pathway:
- HSC leads to CMP (promoted by SPI1)
- CMP leads to MDP (promoted by (FLT3L (FLT3LG), STAT3, SPI1, IRF8, CSF1))
- CMP leads to CDP (dashed line)
- MDP leads to cMoP (promoted by CSF1)
- MDP leads to CDP (promoted by (STAT3, FLT3L (FLT3LG), SPI1))
- cMoP leads to Ly6C-hi Monocytes (promoted by CSF1)
- cMoP leads to Ly6C-lo Monocytes (promoted by CSF1; dashed line)
- Ly6C-hi Monocytes leads to Ly6C-lo Monocytes
- Ly6C-hi Monocytes leads to Ly6C-hi Monocytes
- Ly6C-lo Monocytes leads to Ly6C-lo Monocytes
- Ly6C-lo Monocytes leads to Ly6C-lo Monocytes (dashed line)
- Ly6C-hi Monocytes leads to CD11b+ Monocyte-derived macrophage
- Ly6C-hi Monocytes leads to Monocyte-derived macrophage
- Ly6C-hi Monocytes leads to CD103+ Monocyte-derived DC (dashed line)
- Monocyte-derived macrophage leads to Interstitial macrophage (dashed line)
- CDP leads to Pre-pDC (promoted by (Ikaros (IKZF1), IRF8, STAT3, SPI1, E2-2 (TCF4)), (TPO, FLT3L (FLT3LG), CSF1))
- CDP leads to Pre-cDC (promoted by (FLT3L (FLT3LG), SPI1, CSF1); dashed line)
- Pre-pDC leads to pDC (promoted by RUNX2)
- pDC leads to pDC (promoted by FLT3L (FLT3LG))
- Pre-cDC leads to Pre-cDC2 (dashed line)
- Pre-cDC leads to Pre-cDC1 (dashed line)
- Pre-cDC leads to Pre-cDC (promoted by ID2; dashed line)
- Pre-cDC2 leads to Pre-cDC2 (dashed line)
- Pre-cDC2 leads to Pre-cDC2 (promoted by IRF4; dashed line)
- Pre-cDC1 leads to Pre-cDC1 (dashed line)
- Pre-cDC1 leads to Pre-cDC1 (promoted by (IRF8, BATF3); dashed line)
- Pre-cDC1 leads to CD103+ DC (dashed line)
- Pre-cDC leads to Pre-cDC (dashed line)
- Pre-cDC leads to CD103+ DC (promoted by (IRF8, BATF3); dashed line)
- Pre-cDC leads to CD11b+ DC (promoted by (FLT3L (FLT3LG), IRF4, CSF1, CSF2); dashed line)
- Ly6C-lo Monocytes leads to Alveolar macrophage (promoted by CSF2)

Gene products (13): ID2, IRF4, RUNX2, FLT3LG, IKZF1, STAT3, IRF8, CSF2, SPI1, TPO, CSF1, TCF4, BATF3

Diagram labels: Pathways found in independent studies; Pathways found in single study / controversial; MDP: Monocyte-macrophage DC progenitor; HSC: Hematopoietic stem cells; CDP: Common DC progenitor; CMP: Common myeloid progenitor; cMoP: Common monocyte progenitor; cDC: Conventional DC; pDC: Plasmacytoid DC; Bone marrow; Yolk sac; Fetal liver; Blood; Lung
Notes on components:
- SPI1: "PU.1" originally
References:
- Hoffmann F et al. (2016) Origin, Localization, and Immunoregulatory Properties of Pulmonary Phagocytes in Allergic Asthma. Front Immunol. PMID 27047494